Relations of Homo sapiens AP3D1 in Comparative Toxicogenomics Database, through Pathway Commons
Pathway Commons computed the links between genes from records about chemicals. Many just mean that two genes share a chemical or a treatment in the cited papers.

AP3D1 has its expression controlled by NOG [PMID 27188386].
AP3D1 is affected by 1-chloro-2,4-dinitrobenzene; 2-methylcholine [PMID 21179406]; 4,4'-sulfonyldiphenol [PMID 31601247, 34186270]; Arsenic [PMID 18414638, 25304211]; Bisphenol B [PMID 34186270]; FR900359 [PMID 37730182]; Resveratrol [PMID 18089832]; acrolein [PMID 32699268]; aflatoxin B1 [PMID 30157460]; alpha-pinene [PMID 32699268]; benzo[a]pyrene [PMID 27901495, 30157460]; caffeine [PMID 35688186]; ceric oxide [PMID 24821434]; coumarin [PMID 35688186]; cyclosporin A [PMID 20106945, 25562108]; diazinon [PMID 22964155]; dicrotophos [PMID 28302478]; dorsomorphin [PMID 27188386]; gallic acid [PMID 34408198]; isobutanol [PMID 29432896]; ivermectin [PMID 32959892]; lead diacetate [PMID 22839698]; methotrexate [PMID 17400583]; methylmercury chloride [PMID 23179753, 26272509, 27188386]; ozone [PMID 32699268, 35430440].
AP3D1 is affected by paracetamol [PMID 21420995, 22230336]; ribonucleotide; sodium arsenite [PMID 33939924]; sunitinib [PMID 31533062]; tert-butyl hydroperoxide [PMID 15336504]; torcetrapib [PMID 23228038]; tunicamycin [PMID 22378314]; valproic acid [PMID 17292431, 23179753, 25979313, 27188386]; volatile organic compound [PMID 32699268]; zinc protoporphyrin [PMID 22839698].
AP3D1 is in a complex with CAPRIN1.